NagR - Oceanospirillales/Alteromonadales
Oceanospirillales/Alteromonadales, RegPrecise 3

Biological process: N-acetylglucosamine utilization
Effector: N-acetylglucosamine
Regulator family: LacI
Regulator type: Transcription factor
Regulation mode: repressor
Genomes: Saccharophagus degradans 2-40 (9 genes); Teredinibacter turnerae T7901 (8 genes); Cellvibrio japonicus Ueda107 (13 genes)
Most common sites: TTTGACAACGTTGTCTTT, TTTGACAACGTTGTCTAT, AGATACAACGTTGTCATT, TTTGACAACGTTGTCAAA, CATGACAACGTTGTCCAT, AATGACAACGTTGTCTCG

Regulated gene orthologs, most conserved first:
- omp_nag (N-acetylglucosamine-regulated TonB-dependent outer membrane receptor): 3 of 3 genomes (Sde_3035, TERTU_0808, CJA_1157)
- nagK (N-acetylglucosamine kinase of eukaryotic type (EC 2.7.1.59)): 3 of 3 genomes (Sde_3036, TERTU_0810, CJA_1160)
- hex (Beta-N-acetylhexosaminidase): 3 of 3 genomes (Sde_3037, TERTU_0811, CJA_0287)
- nagP (N-acetylglucosamine transporter, NagP): 3 of 3 genomes (Sde_3038, TERTU_0812, CJA_1161)
- nagX (N-acetylglucosamine related transporter, NagX): 3 of 3 genomes (Sde_3039, TERTU_0813, CJA_1162)
- nagA (N-acetylglucosamine-6-phosphate deacetylase (EC 3.5.1.25)): 3 of 3 genomes (Sde_3040, TERTU_0814, CJA_1163)
- chiA (Chitinase (EC 3.2.1.14)): 2 of 3 genomes (Sde_3605, TERTU_0285)
- chiD (Chitodextrinase (EC 3.2.1.14)): 2 of 3 genomes (Sde_3982, CJA_0988)
- nagB2 (Glucosamine-6-phosphate deaminase [isomerizing], alternative (EC 3.5.99.6)): 2 of 3 genomes (Sde_3041, TERTU_0815)
- cbp (chitin-binding protein A): 1 of 3 genomes (CJA_2191)
- trpX (Tryptophan halogenase): 1 of 3 genomes (CJA_1159)
- nagB (glucosamine-6-phosphate isomerase): 1 of 3 genomes (CJA_1164)
